EC 3.2.2.7: adenosine nucleosidase (BRENDA)
Reaction: adenosine + H2O = D-ribose + adenine
Class: Hydrolases > Glycosylases > Hydrolysing N-glycosyl compounds
Synonyms: adenosinase, N-ribosyladenine ribohydrolase, adenosine hydrolase, ANase
BRENDA pathways: purine metabolism; pyrimidine metabolism
KEGG pathways: Biosynthesis of secondary metabolites; Purine metabolism; Pyrimidine metabolism; Zeatin biosynthesis
MetaCyc pathways: 5'-deoxyadenosine degradation II; adenine and adenosine salvage II; adenosine nucleotides degradation I; guanine and guanosine salvage II; guanosine nucleotides degradation II; pyrimidine ribonucleosides salvage II; pyrimidine ribonucleosides salvage III

Protein:
- Lupinus luteus, Acacia dealbata, Fraxinus excelsior, Larix decidua, no activity in Ceratodon purpureus, no activity in Equisetum arvense, no activity in Populus alba, Tilia cordata, Ulmus carpinifolia, Triticum aestivum, Crithidia fasciculata, no activity in Leishmania braziliensis, no activity in Leishmania donovani, no activity in Leishmania mexicana, no activity in Leishmania tarentolae, Trypanosoma cruzi, Solanum tuberosum, Camellia sinensis, Catharanthus roseus, Arabidopsis thaliana, Pisum sativum [Abusamhadneh 2000, Leszczynska 1984, Chen 1981, Nolan 1980, Guranowski 1978, Clark 1972, Koshiishi 2001, Katahira 2006, Yin 2007, Shimano 2006, Jung 2009, Mach 2009, Thicklin 2019]
- L. cv. Catimor; Coffea arabica [Campos 2005]
- alfalfa; Medicago sativa [Edwards 1996]
- artichoke; Helianthus tuberosus [Le Floc'h 1981]
- barley; Hordeum vulgare [Lee 1986, Schneider 1981, Guranowski 1977]
- mangrove shrub; Bruguiera gymnorhiza, Kandelia candel, Lumnitzera racemosa, Pemphis acidula, Rhizophora stylosa, Sonneratia alba [Ashihara 2003]
- mangrove shrub, high activity of enzyme; Avicennia marina [Ashihara 2003]
- tea; Camellia sinensis [Negishi 1988, Imagawa 1979]
- three forms: R1, R2 and Lf; Solanum lycopersicum [Burch 1986]
- var. gemmifera; Brassica oleracea [Mazelis 1963]

Reaction and mechanism:
- adenosine + H2O = D-ribose + adenine (also acts on adenosine N-oxide); Camellia sinensis, Hordeum vulgare [Imagawa 1979, Guranowski 1977]

Natural substrates and products:
- 30% of adenosine taken up by leaf disks is hydrolysed to adenine; Pemphis acidula [Ashihara 2003]
- 30% of adenosine taken up by leaf disks may be converted to salvage products; Lumnitzera racemosa [Ashihara 2003]
- 56-92% of adenosine taken up by leaf disks may be converted to salvage products, efficient adenosine salvage abilitiy in mangrove is coupled to high enzymic activity and is stimulated by salt, proposed metabolic pathway; Avicennia marina, Bruguiera gymnorhiza, Rhizophora stylosa, Kandelia candel, Sonneratia alba [Ashihara 2003]
- proposed pathway for biosynthesis of purine alkaloids with adenosine derived from SAM cycle; Camellia sinensis [Koshiishi 2001]
- 2'-deoxyadenosine + H2O -> 6-aminopurine + 2-deoxy-D-ribofuranose (3-4 times greater hydrolysis compared to adenosine); Camellia sinensis [Imagawa 1979]
- 2'-deoxyadenosine + H2O -> 6-aminopurine + 2-deoxy-D-ribofuranose (6-aminopurine-9-2'-deoxy-beta-D-ribofuranoside); Lupinus luteus, Hordeum vulgare, Camellia sinensis, Solanum tuberosum, Brassica oleracea [Abusamhadneh 2000, Lee 1986, Imagawa 1979, Guranowski 1977, Clark 1972, Mazelis 1963]
- 2'-deoxyadenosine + H2O -> 6-aminopurine + 2-deoxy-D-ribofuranose (hydrolysis at the same rate as for adenosine); Solanum tuberosum, Brassica oleracea [Clark 1972, Mazelis 1963]
- 2'-deoxyadenosine + H2O -> 6-aminopurine + 2-deoxy-D-ribofuranose (hydrolyzes at 96% of the rate of adenosine); Hordeum vulgare [Lee 1986]
- 2'-deoxyadenosine + H2O -> 6-aminopurine + 2-deoxy-D-ribofuranose (one third lowered activity compared to adenosine as substrate); Lupinus luteus [Abusamhadneh 2000]
- adenosine + H2O -> 6-aminopurine + D-ribofuranose (6-aminopurine-9-beta-D-ribofuranoside); Lupinus luteus, Medicago sativa, Camellia sinensis, Triticum aestivum, Crithidia fasciculata, Trypanosoma cruzi, Hordeum vulgare [Abusamhadneh 2000, Edwards 1996, Negishi 1988, Chen 1981, Nolan 1980, Imagawa 1979, Guranowski 1978, Guranowski 1977]
- adenosine + H2O -> 6-aminopurine + D-ribofuranose (component of the purine salvage pathway); Lupinus luteus, Camellia sinensis, Crithidia fasciculata, Trypanosoma cruzi [Abusamhadneh 2000, Negishi 1988, Nolan 1980, Imagawa 1979]
- adenosine + H2O -> 6-aminopurine + D-ribofuranose (implicated in metabolism of cytokinins); Triticum aestivum [Chen 1981]
- adenosine + H2O -> 6-aminopurine + D-ribofuranose (involved in maintaining an active pool of S-adenosyl-L-methionine for transmethylation reactions); Medicago sativa [Edwards 1996]
- adenosine + H2O => 6-aminopurine + D-ribofuranose (6-aminopurine-9-beta-D-ribofuranoside); Helianthus tuberosus, Hordeum vulgare, Solanum lycopersicum, Fraxinus excelsior, Larix decidua, Tilia cordata, Ulmus carpinifolia, Acacia dealbata, Solanum tuberosum, Brassica oleracea [Le Floc'h 1981, Lee 1986, Burch 1986, Leszczynska 1984, Schneider 1981, Clark 1972, Mazelis 1963]
- adenosine + H2O => 6-aminopurine + D-ribofuranose (component of the purine salvage pathway); Solanum lycopersicum [Burch 1986]
- adenosine + H2O => 6-aminopurine + D-ribofuranose (implicated in metabolism of cytokinins); Solanum lycopersicum [Burch 1986]

Substrates and products:
- all of the ribonucleosides tested are better substrates than their corresponding 2'-deoxynucleosides. The purines are better substrates than the pyrimidines; Pisum sativum [Thicklin 2019]
- the pure recombinant protein exhibits highest hydrolase activity for uridine, followed by inosine and adenosine; Arabidopsis thaliana [Jung 2009]
- 2'-deoxy-5-methyluridine + H2O -> 5-methyluracil + 2-deoxy-D-ribose; Pisum sativum [Thicklin 2019]
- 2'-deoxyadenosine + H2O -> 6-aminopurine + 2-deoxy-D-ribose; Pisum sativum [Thicklin 2019]
- 2'-deoxycytidine + H2O -> cytosine + 2-deoxy-D-ribose; Pisum sativum [Thicklin 2019]
- 2'-deoxyguanosine + H2O -> guanine + 2-deoxy-D-ribose; Pisum sativum [Thicklin 2019]
- 2'-deoxyinosine + H2O -> hypoxanthine + 2-deoxy-D-ribose; Pisum sativum [Thicklin 2019]
- 2'-deoxyuridine + H2O -> uracil + 2-deoxy-D-ribose; Pisum sativum [Thicklin 2019]
- 3'-deoxyadenosine + H2O -> 6-aminopurine + 3-deoxy-D-ribofuranose (6-aminopurine-9-3'-deoxy-beta-D-ribofuranoside, cordycepin, very low activity); Lupinus luteus [Abusamhadneh 2000]
- 5'-deoxyadenosine + H2O -> 6-aminopurine + 5-deoxy-D-ribofuranose (6-aminopurine-9-5'-deoxy-beta-D-ribofuranoside, best substrate); Lupinus luteus [Abusamhadneh 2000]
- 5-methyluridine + H2O -> 5-methyluracil + D-ribose; Pisum sativum [Thicklin 2019]
- 6-aminopurine-9-beta-D-ribofuranosyl-N1-oxide + H2O -> 6-aminopurine-N1-oxide + D-ribofuranose (rapid hydrolysis); Camellia sinensis [Imagawa 1979]
- 6-aminopurine-9-beta-D-ribofuranosyl-N1-oxide + H2O -> 6-aminopurine-N1-oxide + D-ribofuranose (same hydrolysis rate than for adenosine or 2'-deoxyadenosine); Hordeum vulgare [Guranowski 1977]
- 6-benzylaminopurine riboside + H2O -> 6-benzylaminopurine + D-ribose (low activity); Lupinus luteus [Abusamhadneh 2000]
- 7-methyl-6-aminopurine-9-beta-D-ribofuranoside + H2O -> 7-methyl-6-aminopurine + D-ribofuranose (5fold faster hydrolysis compared to adenosine); Camellia sinensis [Negishi 1988]
- adenosine + H2O -> adenine + D-ribose (best substrate); Pisum sativum [Thicklin 2019]
- adenosine + H2O -> D-ribose + adenine; Avicennia marina, Bruguiera gymnorhiza, Rhizophora stylosa, Kandelia candel, Sonneratia alba, Lumnitzera racemosa, Pemphis acidula, Coffea arabica, Arabidopsis thaliana [Ashihara 2003, Campos 2005, Jung 2009, Mach 2009]
- cytidine + H2O -> cytosine + D-ribose; Pisum sativum [Thicklin 2019]
- guanosine + H2O -> 2-amino-1,9-dihydropurine-6-on + D-ribofuranose (2-amino-1,9-dihydro-6-oxopurine-9-beta-D-ribofuranoside, two third lowered activity compared to adenosine as substrate); Lupinus luteus [Abusamhadneh 2000]
- guanosine + H2O -> guanine + D-ribose; Pisum sativum [Thicklin 2019]
- inosine + H2O -> hypoxanthine + D-ribose; Pisum sativum [Thicklin 2019]
- inosine + H2O -> hypoxanthine + D-ribose (9-ribosylhydroxanthine, low activity); Lupinus luteus [Abusamhadneh 2000]
- N6-(DELTA2-isopentenyl)-adenosine + H2O -> N6-(DELTA2-isopentenyl)-6-aminopurine + D-ribofuranose (N6-(DELTA2-isopentenyl)-6-aminopurine-9-beta-D-ribofuranoside); Triticum aestivum [Chen 1981]
- purine riboside + H2O -> purine + D-ribose (low activity); Lupinus luteus, Hordeum vulgare [Abusamhadneh 2000, Guranowski 1977]
- uridine + H2O -> uracil + D-ribose; Pisum sativum [Thicklin 2019]

Inhibitors (-):
- 2'-deoxyadenosine (Ki: 0.05 mM); Hordeum vulgare [Guranowski 1977]
- 2'-deoxyadenosine (one third inhibition at 0.5 mM); Triticum aestivum [Chen 1981]
- 3'-deoxyadenosine (Ki: four times weaker than for 2'-deoxyadenosine); Hordeum vulgare [Guranowski 1977]
- 6-Methylaminopurine (growth inhibition by addition to culture media); Crithidia fasciculata, Trypanosoma cruzi [Nolan 1980]
- adenine (38% inhibition at 9 mM); Brassica oleracea [Mazelis 1963]
- adenine (64% inhibition at 4 mM); Solanum tuberosum [Clark 1972]
- adenine (enzyme II inhibited at 0.2 mM, enzymes I and III not inhibited up to 1 mM); Camellia sinensis [Imagawa 1979]
- adenine (strong competitive inhibitor); Hordeum vulgare [Guranowski 1977]
- adenosine (78% inhibition at 0.5 mM); Triticum aestivum [Chen 1981]
- Cu2+ (marked inhibition at 1 mM); Hordeum vulgare [Lee 1986]
- cytokinin (plant hormones, inhibition less strong than for adenine); Hordeum vulgare [Guranowski 1977]
- dithiothreitol (60% inhibition if enzyme is preincubated with 10 mM); Hordeum vulgare [Guranowski 1977]
- HgCl2 (strong inhibition at 1 mM); Hordeum vulgare [Lee 1986]
- Inosine (at 0.2 mM: 8.5% inhibition for form Lf, 10.5% inhibition for form R2, form R1 not inhibited); Solanum lycopersicum [Burch 1986]
- N6-Benzyladenosine (36.5% inhibition for form R1, 1.6% for form R2, form Lf not inhibited at 0.2 mM); Solanum lycopersicum [Burch 1986]
- N6-Benzyladenosine (53% inhibition at 0.5 mM); Triticum aestivum [Chen 1981]
- N6-furfuryladenosine (53% inhibition at 0.5 mM); Triticum aestivum [Chen 1981]
- N6-isopentenyladenosine (inhibition between 28.6% and 36.7% for forms R1, R2 and Lf at 0.2 mM); Solanum lycopersicum [Burch 1986]
- p-chloromercuribenzoate (20% inhibition at 1 mM); Hordeum vulgare [Lee 1986]
- trans-6-(4-hydroxy-3-methyl-2-butenylamino)-9-beta-D-ribofuranosylpurine (70% inhibition at 0.5 mM); Triticum aestivum [Chen 1981]
- zeatin riboside (competitive inhibition between 32% and 25% for forms R1, R2 and Lf at 0.2 mM); Solanum lycopersicum [Burch 1986]
- Zn2+ (marked inhibition at 1 mM); Hordeum vulgare [Lee 1986]

Ki:
- 0.05 mM for 2'-deoxyadenosine; Hordeum vulgare [Guranowski 1977]

KM:
- kinetics; Arabidopsis thaliana [Jung 2009]
- 0.001 mM for adenosine; Triticum aestivum [Chen 1981]
- 0.001 mM for adenosine (in MES buffer, pH 5.4); Hordeum vulgare [Guranowski 1977]
- 0.002 mM for adenosine; Brassica oleracea [Mazelis 1963]
- 0.002 mM for N6-(DELTA2-isopentenyl)-adenosine; Triticum aestivum [Chen 1981]
- 0.005 mM for adenosine; Lupinus luteus [Abusamhadneh 2000]
- 0.006 mM for adenosine (from Lf); Solanum lycopersicum [Burch 1986]
- 0.0063 mM for adenosine; Coffea arabica [Campos 2005]
- 0.009 mM for adenosine (form R2); Solanum lycopersicum [Burch 1986]
- 0.017 mM for adenosine; Helianthus tuberosus [Le Floc'h 1981]
- 0.025 mM for adenosine (form R1); Solanum lycopersicum [Burch 1986]
- 0.12 mM for 2'-deoxyadenosine (in MES buffer, pH 5.4); Hordeum vulgare [Guranowski 1977]
- 0.184 mM for adenosine (pH 7.2, 32°C); Pisum sativum [Thicklin 2019]
- 0.27 mM for adenosine; Hordeum vulgare [Lee 1986]
- 0.283 mM for Inosine (pH 7.2, 32°C); Pisum sativum [Thicklin 2019]
- 0.7 mM for adenosine (recombinant enzyme expressed in Escherichia coli); Arabidopsis thaliana [Jung 2009]

kcat:
- 0.06 s-1 for adenosine; Lupinus luteus [Abusamhadneh 2000]

Specific activity:
- 0.003 µmol/min/mg (first activity after 2 days of seedling growth); Lupinus luteus [Guranowski 1978]
- 0.049 µmol/min/mg (maximum activity after 9 days of seedling growth); Lupinus luteus [Guranowski 1978]
- 0.308 µmol/min/mg (pH 7.2, 32°C); Pisum sativum [Thicklin 2019]
- 0.62 µmol/min/mg; Brassica oleracea [Mazelis 1963]
- 0.74 µmol/min/mg; Triticum aestivum [Chen 1981]
- 10 µmol/min/mg; Hordeum vulgare [Schneider 1981]
- 10.6 µmol/min/mg; Solanum tuberosum [Clark 1972]
- 12.84 µmol/min/mg (for enzyme II); Camellia sinensis [Imagawa 1979]
- 3.2 µmol/min/mg; Hordeum vulgare [Lee 1986]
- 30.5 µmol/min/mg; Hordeum vulgare [Guranowski 1977]
- 4 µmol/min/mg; Camellia sinensis [Negishi 1988]
- 500 µmol/min/mg; Coffea arabica [Campos 2005]
- 6.6 µmol/min/mg; Lupinus luteus [Abusamhadneh 2000]
- 7 µmol/min/mg (for enzyme I); Camellia sinensis [Imagawa 1979]
- 7.97 µmol/min/mg (for enzyme III); Camellia sinensis [Imagawa 1979]

Localisation:
- chloroplast; Camellia sinensis [Koshiishi 2001]
- cytoplasm; Arabidopsis thaliana [Mach 2009]

Source tissue:
- cell culture (growth inhibition by 6-methylaminopurine); Crithidia fasciculata, Trypanosoma cruzi [Nolan 1980]
- cell culture (rapid increase of activity following fungal elicitor treatment); Medicago sativa [Edwards 1996]
- cell suspension culture (activity is maintained at a high level in long-term Pi starved cells); Catharanthus roseus [Shimano 2006]
- cell suspension culture transcript level of adenosine nucleosidase is reduced by the addition of Pi; Catharanthus roseus [Yin 2007]
- cotyledon; Lupinus luteus [Abusamhadneh 2000, Guranowski 1978]
- germ; Triticum aestivum [Chen 1981]
- guard cell; Arabidopsis thaliana [Jung 2009, Mach 2009]
- leaf; Camellia sinensis, Fraxinus excelsior, Larix decidua, Tilia cordata, Ulmus carpinifolia, Acacia dealbata, Hordeum vulgare, Solanum tuberosum, Avicennia marina, Bruguiera gymnorhiza, Rhizophora stylosa, Kandelia candel, Sonneratia alba, Lumnitzera racemosa, Pemphis acidula [Negishi 1988, Leszczynska 1984, Schneider 1981, Imagawa 1979, Guranowski 1977, Clark 1972, Ashihara 2003]
- leaf (activity decreases rapidly during aging of leaf); Camellia sinensis [Koshiishi 2001]
- leaf (enzyme synthesis greater than in cell culture); Medicago sativa [Edwards 1996]
- leaf (form Lf); Solanum lycopersicum [Burch 1986]
- leaf (young); Coffea arabica [Campos 2005]
- pollen; Arabidopsis thaliana [Jung 2009, Mach 2009]
- root; Arabidopsis thaliana [Jung 2009, Mach 2009]
- root (enzyme synthesis greater than in leaves); Medicago sativa [Edwards 1996]
- root (two forms, R1 and R2); Solanum lycopersicum [Burch 1986]
- root tip; Arabidopsis thaliana [Jung 2009, Mach 2009]
- seed; Medicago sativa, Pisum sativum [Edwards 1996, Thicklin 2019]
- seedling (malt); Hordeum vulgare [Lee 1986]
- shoot; Helianthus tuberosus [Le Floc'h 1981]
- sprout; Brassica oleracea [Mazelis 1963]
- tuber (adenosine nucleosidase activity is negligible in freshly prepared slices, activity is dramatically enhanced in wounded slices); Solanum tuberosum [Katahira 2006]
- vascular cell (of roots and in root tips); Arabidopsis thaliana [Jung 2009, Mach 2009]

Variants:
- mutants expressing the Arabidopsis thaliana enzyme or the homologue from Oryza sativa exhibit resistance toward toxic fluorouridine, fluorouracil, and fluoroorotic acid. Mutants with increased and decreased nucleosidase activity are delayed in germination; Arabidopsis thaliana [Jung 2009]

Subunits:
- x * 26000, SDS-PAGE, x * 26103, mass spectrometry; Pisum sativum [Thicklin 2019]
- dimer (2 * 33000-36000, SDS-PAGE); Lupinus luteus [Abusamhadneh 2000]
- dimer (2 * 34600, SDS-PAGE); Coffea arabica [Campos 2005]
- dimer (alpha2, 2 * 33000, non-reducing SDS-PAGE); Hordeum vulgare [Guranowski 1977]

Molecular weight:
- 120000 Da (gel filtration); Hordeum vulgare [Lee 1986]
- 33000 Da (alpha2, 2 * 33000, non-reducing SDS-PAGE); Hordeum vulgare [Guranowski 1977]
- 34600 Da (2 * 34600, SDS-PAGE); Coffea arabica [Campos 2005]
- 59000 Da (gel filtration); Triticum aestivum [Chen 1981]
- 62400 Da (sucrose density gradient centrifugation, gel filtration); Solanum tuberosum [Clark 1972]
- 66000 Da (gel filtration); Hordeum vulgare [Guranowski 1977]
- 68000 Da (for enzymes I, II and III); Camellia sinensis [Imagawa 1979]
- 68000 Da (gel filtration); Solanum lycopersicum [Burch 1986]
- 72000 Da (gel filtration); Lupinus luteus, Coffea arabica [Abusamhadneh 2000, Campos 2005]

pH optimum:
- 3.5-4.5 (optimum activity varies with buffer used); Brassica oleracea [Mazelis 1963]
- 4 (for enzymes I and III); Camellia sinensis [Imagawa 1979]
- 4 (in acetate buffer); Solanum tuberosum [Clark 1972]
- 4.5 (for enzyme II); Camellia sinensis [Imagawa 1979]
- 4.7; Triticum aestivum [Chen 1981]
- 4.7 (in 40 mM citrate buffer); Hordeum vulgare [Guranowski 1977]
- 5 (for form R1); Solanum lycopersicum [Burch 1986]
- 5 (same activity in Tris or phosphate buffer, no requirement for inorganic phosphate); Hordeum vulgare [Lee 1986]
- 5.4 (in 50 mM MES/KOH buffer); Hordeum vulgare [Guranowski 1977]
- 6; Pisum sativum [Thicklin 2019]
- 6 (50 mM citrate-phosphate buffer); Coffea arabica [Campos 2005]
- 6 (forms R2 and Lf); Solanum lycopersicum [Burch 1986]
- 6-7 (in phosphate buffer); Solanum tuberosum [Clark 1972]
- 7.5; Lupinus luteus [Abusamhadneh 2000]

pH range:
- 5-7; Helianthus tuberosus [Le Floc'h 1981]

Temperature optimum:
- 45 °C (for enzyme I); Camellia sinensis [Imagawa 1979]
- 50 °C (for enzymes II and III); Camellia sinensis [Imagawa 1979]
- 58 °C; Hordeum vulgare [Guranowski 1977]
- 60 °C; Hordeum vulgare [Lee 1986]

Temperature range:
- 30-60 °C; Hordeum vulgare [Lee 1986]

pH stability:
- 6-8 (stable within, enzymes I, II and III); Camellia sinensis [Imagawa 1979]
- 9 (50% activity reatained); Helianthus tuberosus [Le Floc'h 1981]

Thermal stability:
- 10 °C (stable for 15 days); Brassica oleracea [Mazelis 1963]
- 115 °C (40% remaining activity after 15 min for Sephadex G-50 stabilized enzyme); Hordeum vulgare [Schneider 1981]
- 40 °C (rapid loss of activity, enzymes I, II and III); Camellia sinensis [Imagawa 1979]
- 60 °C (activity sharply decreases above); Hordeum vulgare [Lee 1986]

Stability:
- highly stable at 4°C and under deep-freeze conditions, no reducing agent required for stability; Helianthus tuberosus [Le Floc'h 1981]
- labile during course of purification, addition of dithiothreitol required, 50% loss of activity if stored at -20°C in one week; Hordeum vulgare [Lee 1986]
- presence of salt essential; Hordeum vulgare [Guranowski 1977]
- stable against repeated freezing and thawing cycles; Lupinus luteus, Hordeum vulgare, Brassica oleracea [Abusamhadneh 2000, Guranowski 1977, Mazelis 1963]

Storage:
- -10°C, 10 mM NaHCO3, 4 months; Brassica oleracea [Mazelis 1963]
- -20°C, 95% retaining activity after 30 days; Triticum aestivum [Chen 1981]
- -20°C, one month, gradually loss of activity on storage at 4°C; Camellia sinensis [Imagawa 1979]
- 4°C, 20 mM phosphate, pH 7.2, 10 mM 2-mercaptoethanol, 70% activity remains, 12 weeks; Hordeum vulgare [Lee 1986]
- long-term storage at room temperature for Sephadex G-50 stabilized enzyme, 100% activity remains after 4.5 years; Hordeum vulgare [Schneider 1981]
- storage in dried state in Sephadex G-25 beads remains stability for several months; Hordeum vulgare [Guranowski 1977]

Organic solvents:
- Methanol (remains active up to 20%, v/v); Lupinus luteus [Abusamhadneh 2000]

Cloning:
- URH1, DNA and amino acid sequence determination and analysis, expression in Escherichia coli, functional complementation of a yeast mutant, expression in transgenic Arabidopsis thaliana mutant plants under control of the CaMV 35S promoter; Arabidopsis thaliana [Jung 2009]

Purification:
- form R2 to homogeneity, forms R1 and Lf partial; Solanum lycopersicum [Burch 1986]
- from seed; Pisum sativum [Thicklin 2019]
- near homogeneity; Solanum tuberosum [Clark 1972]
- partial; Camellia sinensis, Hordeum vulgare, Triticum aestivum, Brassica oleracea [Negishi 1988, Schneider 1981, Chen 1981, Mazelis 1963]
- partial, three forms isolated: enzymes I, II and III; Camellia sinensis [Imagawa 1979]
- to homogeneity, chromatography steps; Lupinus luteus, Hordeum vulgare [Abusamhadneh 2000, Lee 1986, Guranowski 1977]

References:
[Le Floc'h 1981] Le Floc'h, F.; Lafleuriel, J. The purine nucleosidases of Jerusalem artichoke shoots (1981), Phytochemistry, 20, 2127-2129.
[Abusamhadneh 2000] Abusamhadneh, E.; McDonald, N.E.; Kline, P.C. Isolation and characterization of adenosine nucleosidase from yellow lupin (Lupinus luteus) (2000), Plant Sci., 153, 25-32.
[Edwards 1996] Edwards, R. S-adenosyl-L-methionine metabolism in alfalfa cell cultures following treatment with fungal elicitors (1996), Phytochemistry, 43, 1163-1169.
[Negishi 1988] Negishi, O.; Ozawa, T.; Imagawa, H. N-methyl nucleosidase from tea leaves (1988), Agric. Biol. Chem., 52, 169-175.
[Lee 1986] Lee, W.J.; Pyler, R.E. Nucleic acid degrading enzymes of barley malt. III. Adenosine nucleosidase from malted barley (1986), J. Am. Soc. Brew. Chem., 44, 86-90.
[Burch 1986] Burch, L.R.; Stuchbury, T. Purification and properties of adenosine nucleosidases from tomato (Lycopersicon esculentum) roots and leaves (1986), J. Plant Physiol., 125, 267-273.
[Leszczynska 1984] Leszczynska, D.; Schneider, Z.; Tomaszewski, M.; Mackowiak, M. Comparative studies on adenosine nucleosidase occurrence in plants (1984), Ann. Bot., 54, 847-849.
[Schneider 1981] Schneider, Z.; Friedmann, H.C. Stabilization of enzymes in Sephadex - a long-term experiment (1981), J. Appl. Biochem., 3, 135-146.
[Chen 1981] Chen, C.M.; Kristopeit, S.M. Metabolism of cytokinin: Deribosylation of cytokinin ribonucleoside by adenosine nucleosidase from wheat germ cells (1981), Plant Physiol., 68, 1020-1023.
[Nolan 1980] Nolan, L.L.; Kidder, G.W. Inhibition of growth and purine-metabolizing enzymes of trypanosomid flagellates by N6-methyladenine (1980), Antimicrob. Agents Chemother., 17, 567-571.
[Imagawa 1979] Imagawa, H.; Yamano, H.; Inoue, K.; Takino, Y. Purification and properties of adenosine nucleosidases from tea leaves (1979), Agric. Biol. Chem., 43, 2337-2342.
[Guranowski 1978] Guranowski, A.; Pawelkiewicz, J. Adenosylhomocysteinase and adenosine nucleosidase activities in Lupinus luteus cotyledons during seed formation and germination (1978), Planta, 139, 245-247.
[Guranowski 1977] Guranowski, A.; Schneider, Z. Purification and characterization of adenosine nucleosidase from barley leaves (1977), Biochim. Biophys. Acta, 482, 145-158.
[Clark 1972] Clark, M.C.; Page, O.T.; Fisher, M.G. Purification and properties of N-ribosyladenine ribohydrolase from potato leaves (1972), Phytochemistry, 11, 3413-3419.
[Mazelis 1963] Mazelis, M.; Creveling, R.K. An adenosine hydrolase from Brussels sprouts (1963), J. Biol. Chem., 238, 3358-3361.
[Koshiishi 2001] Koshiishi, C.; Kato, A.; Yama, S.; Crozier, A.; Ashihara, H. A new caffeine biosynthetic pathway in tea leaves: utilisation of adenosine released from the S-adenosyl-L-methionine cycle (2001), FEBS Lett., 499, 50-54.
[Ashihara 2003] Ashihara, H.; Wakahara, S.; Suzuki, M.; Kato, A.; Sasamoto, H.; Baba, S. Comparison of adenosine metabolism in leaves of several mangrove plants and a poplar species (2003), Plant Physiol. Biochem., 41, 133-139.
[Campos 2005] Campos, A.; Rijo-Johansen, M.J.; Carneiro, M.F.; Fevereiro, P. Purification and characterisation of adenosine nucleosidase from Coffea arabica young leaves (2005), Phytochemistry, 66, 147-151.
[Katahira 2006] Katahira, R.; Ashihara, H. Role of adenosine salvage in wound-induced adenylate biosynthesis in potato tuber slices (2006), Plant Physiol. Biochem., 44, 551-555.
[Yin 2007] Yin, Y.; Shimano, F.; Ashihara, H. Involvement of rapid nucleotide synthesis in recovery from phosphate starvation of Catharanthus roseus cells (2007), J. Exp. Bot., 58, 1025-1033.
[Shimano 2006] Shimano, F.; Ashihara, H. Effect of long-term phosphate starvation on the levels and metabolism of purine nucleotides in suspension-cultured Catharanthus roseus cells (2006), Phytochemistry, 67, 132-141.
[Jung 2009] Jung, B.; Floerchinger, M.; Kunz, H.H.; Traub, M.; Wartenberg, R.; Jeblick, W.; Neuhaus, H.E.; Moehlmann, T. Uridine-ribohydrolase is a key regulator in the uridine degradation pathway of Arabidopsis (2009), Plant Cell, 21, 876-891.
[Mach 2009] Mach, J. Uridine ribohydrolase and the balance between nucleotide degradation and salvage (2009), Plant Cell, 21, 699.
[Thicklin 2019] Thicklin, L.; Shamsuddin, A.; Alahmry, F.; Gezley, C.; Brown, E.; Stone, J.; Burns-Carver, E.; Kline, P.C. Purification of a non-specific nucleoside hydrolase from Alaska pea seeds (2019), Protein Expr. Purif., 154, 140-146 .